MNXR119267: reaction in the MetaNetX namespace

Reaction: 2 Fe(2+) + H2O2 + 2 H2O = 2 [FeO(OH)] monomer + 4 H(+)
Mass and charge balanced.
Compounds:
- Fe(2+) (MNXM1370983; chebi:29033), Fe, charge 2, SMILES [Fe+2]
- H2O2 (MNXM732620; chebi:16240), H2O2, charge 0, SMILES [H]OO[H]
- H2O (WATER; mnx:WATER), H2O, charge 0, SMILES [H]O[H]
- [FeO(OH)] monomer (MNXM163706; metacycM:CPD-16500), HFeO2, charge 0, SMILES [H]O[Fe]=O
- H(+) (MNXM1; mnx:PROTON), H, charge 1, SMILES [H+]

The same reaction in each source database:
- MetaCyc RXN-15293: 2 Fe2+ + hydrogen peroxide + 2 H2O => 2 [FeO(OH)] monomer + 4 H+
